nonylphenol
Chironomus tentans, Comparative Toxicogenomics Database, MeSH C025256

Nonylphenol results in increased expression of mRNA:
- HBA, HBB, HSC70, HSP70 (PMID 16624371)
